phosphatidylinositol diacylglycerol-lyase
EC 4.6.1.13
Class: Lyases > Phosphorus-oxygen lyases > Phosphorus-oxygen lyases (only sub-subclass identified to date)
Systematic name: 1-phosphatidyl-1D-myo-inositol 1,2-diacyl-sn-glycerol-lyase (1D-myo-inositol-1,2-cyclic-phosphate-forming)
Also called: monophosphatidylinositol phosphodiesterase; phosphatidylinositol phospholipase C; 1-phosphatidylinositol phosphodiesterase; 1-phosphatidyl-D-myo-inositol inositolphosphohydrolase (cyclic-phosphate-forming); 1-phosphatidyl-1D-myo-inositol diacylglycerol-lyase (1,2-cyclic-phosphate-forming)

Reaction:
- 1-phosphatidyl-1D-myo-inositol = 1D-myo-inositol 1,2-cyclic phosphate + 1,2-diacyl-sn-glycerol

Reactions in KEGG:
- 1-Phosphatidyl-D-myo-inositol + H2O <=> Inositol 1-phosphate + 1,2-Diacyl-sn-glycerol (R03332)
- 1-Phosphatidyl-D-myo-inositol <=> D-myo-Inositol 1,2-cyclic phosphate + 1,2-Diacyl-sn-glycerol (R03364)

Substrates:
- 1-phosphatidyl-1D-myo-inositol

Products:
- 1D-myo-inositol 1,2-cyclic phosphate; 1,2-diacyl-sn-glycerol

Pathways:
- Inositol phosphate metabolism (map00562)
- Metabolic pathways (map01100)

Comment:
- This enzyme is bacterial. Activity is also found in animals, but this activity is due to the presence of EC 3.1.4.11, phosphoinositide phospholipase C.

Orthologs:
- 1-phosphatidylinositol phosphodiesterase (plc, K01771)

History:
- EC 4.6.1.13 created 1972 as EC 3.1.4.10, modified 1976, transferred 2002 to EC 4.6.1.13

References:
- Allan D and Michell RH. Phosphatidylinositol cleavage catalysed by the soluble fraction from lymphocytes. Activity at pH5.5 and pH7.0. Biochem J 142:591-7 (1974) PMID:4377210
- Friedel RO et al. Monophosphatidyl inositol inositolphosphohydrolase in guinea-pig brain. Biochim Biophys Acta 144:684-6 (1967) PMID:4294905
- Irvine RF. The enzymology of stimulated inositol lipid turnover. Cell Calcium 3:295-309 (1982) PMID:6297738
- Michell RH and Allan D. Inositol cyclis phosphate as a product of phosphatidylinositol breakdown by phospholipase C (Bacillus cereus). FEBS Lett 53:302-4 (1975) PMID:236918
- Low MG and Finean JB. Release of alkaline phosphatase from membranes by a phosphatidylinositol-specific phospholipase C. Biochem J 167:281-4 (1977) PMID:588258
- Henner DJ et al. Sequence of the Bacillus thuringiensis phosphatidylinositol specific phospholipase C. Nucleic Acids Res 16:10383 (1988) PMID:3194218
